superpathway of chorismate metabolism in an organism that the file does not name
Subsystem of OptFlux repository model iMF721, a genome-scale metabolic model of an organism that the file does not name. It holds 2 reactions and 3 genes.
The model file names no subsystems; reactions are grouped by the subsystem or pathway that their identifiers have in BiGG, VMH, KEGG or MetaCyc, so a group may be only a fragment of its pathway.

- H2O + GTP => Formate + H+ + 7,8-Dihydroneopterin 3'-triphosphate in the cytosol. GTP 7,8-8,9-dihydrolase (EC 3.5.4.16), encoded by (PSHAa0073) or (PSHAa0549).
- H+ + 1-4-Dihydroxy-2-naphthoate + Farnesylfarnesylgeraniol => CO2 + PPi + 2-Demethylmenaquinol 8 in the cytosol. 1,4-dihydroxy-2-naphthoate octaprenyltransferase (EC 2.5.1.74), encoded by AUTOCOMPLETION.

Genes: PSHAa0073, PSHAa0549, AUTOCOMPLETION